Reaction: 2 oxidized [2Fe-2S]-[ferredoxin] (MNXM1089881) + ADP (MNXM40333) + 3-deacetyl-3-vinylbacteriochlorophyllide a (MNXM725996) + phosphate (MNXM9) = 2 reduced [2Fe-2S]-[ferredoxin] (MNXM1089882) + chlorophyllide a (MNXM1108184) + ATP (MNXM3) + H2O (WATER)
Not balanced or not checked.
Compounds:
- oxidized [2Fe-2S]-[ferredoxin] (MNXM1089881; rheaG:10000)
- ADP (MNXM40333; chebi:456216), C10H12N5O10P2, charge -3, SMILES NC1=NC=NC2=C1N=CN2[C@@H]1O[C@H](COP(=O)([O-])OP(=O)([O-])[O-])[C@@H](O)[C@H]1O
- 3-deacetyl-3-vinylbacteriochlorophyllide a (MNXM725996; chebi:83373), C35H34MgN4O5, charge -2, SMILES C=CC1=C(C)C2=CC3=[N+]4C(=C5C6=C(C(=O)[C-]5C(=O)OC)C(C)=C5C=C7[C@H](CC)[C@@H](C)C8=[N+]7[Mg-2]4(N2C1=C8)N56)[C@@H](CCC(=O)[O-])[C@@H]3C
- phosphate (MNXM9; chebi:43474), HO4P, charge -2, SMILES [H]OP(=O)([O-])[O-]
- reduced [2Fe-2S]-[ferredoxin] (MNXM1089882; rheaG:10001)
- chlorophyllide a (MNXM1108184; chebi:83348), C35H32MgN4O5, charge -2, SMILES C=CC1=C(C)C2=CC3=[N+]4C(=C5C6=C(C(=O)[C-]5C(=O)OC)C(C)=C5C=C7C(CC)=C(C)C8=[N+]7[Mg-2]4(N2C1=C8)N56)[C@@H](CCC(=O)[O-])[C@@H]3C
- ATP (MNXM3; chebi:30616), C10H12N5O13P3, charge -4, SMILES NC1=NC=NC2=C1N=CN2[C@@H]1O[C@H](COP(=O)([O-])OP(=O)([O-])OP(=O)([O-])[O-])[C@@H](O)[C@H]1O
- H2O (WATER; mnx:WATER), H2O, charge 0, SMILES [H]O[H]

The same reaction in each source database:
- Rhea: 3-deacetyl-3-vinylbacteriochlorophyllide a + 2 oxidized [2Fe-2S]-[ferredoxin] + ADP + phosphate = chlorophyllide a + 2 reduced [2Fe-2S]-[ferredoxin] + ATP + H2O + H(+)

Names: chlorophyllide a reductase
EC numbers: 1.3.7.15 (chlorophyllide a reductase)
Source identifiers: Rhea 37051
MetaNetX MNXR167255
